# pikromycin synthase
EC 1.14.15.33
Class: Oxidoreductases > Acting on paired donors, with incorporation or reduction of molecular oxygen > With reduced iron-sulfur protein as one donor, and incorporation of one atom of oxygen into the other donor
Systematic name: narbomycin,reduced ferredoxin:oxygen oxidoreductase (pikromycin-forming)
Also called: PikC; CYP107L1

[Reaction]
* (1) narbomycin + 2 reduced ferredoxin [iron-sulfur] cluster + 2 H+ + O2 = pikromycin + 2 oxidized ferredoxin [iron-sulfur] cluster + H2O
* (2) narbomycin + 2 reduced ferredoxin [iron-sulfur] cluster + 2 H+ + O2 = neopikromycin + 2 oxidized ferredoxin [iron-sulfur] cluster + H2O
* (3) narbomycin + 4 reduced ferredoxin [iron-sulfur] cluster + 4 H+ + 2 O2 = novapikromycin + 4 oxidized ferredoxin [iron-sulfur] cluster + 2 H2O
* (4) 10-deoxymethymycin + 2 reduced ferredoxin [iron-sulfur] cluster + 2 H+ + O2 = methymycin + 2 oxidized ferredoxin [iron-sulfur] cluster + H2O
* (5) 10-deoxymethymycin + 2 reduced ferredoxin [iron-sulfur] cluster + 2 H+ + O2 = neomethymycin + 2 oxidized ferredoxin [iron-sulfur] cluster + H2O
* (6) 10-deoxymethymycin + 4 reduced ferredoxin [iron-sulfur] cluster + 4 H+ + 2 O2 = novamethymycin + 4 oxidized ferredoxin [iron-sulfur] cluster + 2 H2O

[Reactions in KEGG]
* Narbomycin + 2 Reduced ferredoxin + 2 H+ + Oxygen <=> Pikromycin + 2 Oxidized ferredoxin + H2O (R06464)
* Narbomycin + 2 Reduced ferredoxin + 2 H+ + Oxygen <=> Neopikromycin + 2 Oxidized ferredoxin + H2O (R10626)
* Narbomycin + 4 Reduced ferredoxin + 4 H+ + 2 Oxygen <=> Novapikromycin + 4 Oxidized ferredoxin + 2 H2O (R10627)
* 10-Deoxymethymycin + 2 Reduced ferredoxin + Oxygen + 2 H+ <=> Methymycin + 2 Oxidized ferredoxin + H2O (R06463)
* 10-Deoxymethymycin + 2 Reduced ferredoxin + Oxygen + 2 H+ <=> Neomethymycin + 2 Oxidized ferredoxin + H2O (R06462)
* 10-Deoxymethymycin + 4 Reduced ferredoxin + 4 H+ + 2 Oxygen <=> Novamethymycin + 4 Oxidized ferredoxin + 2 H2O (R10628)

[Substrates]
* narbomycin; reduced ferredoxin [iron-sulfur] cluster; H+; O2; 10-deoxymethymycin

[Products]
* pikromycin; oxidized ferredoxin [iron-sulfur] cluster; H2O; neopikromycin; novapikromycin; methymycin; neomethymycin; novamethymycin

[Pathways]
* Biosynthesis of 12-, 14- and 16-membered macrolides (map00522)
* Metabolic pathways (map01100)
* Biosynthesis of secondary metabolites (map01110)

[Comment]
* A cytochrome P-450 (heme-thiolate) protein. Involved in the biosynthesis of a number of bacterial macrolide antibiotics containing a desosamine glycoside unit. With narbomycin it hydroxylates at either C-12 to give pikromycin or C-14 to give neopikromycin or both positions to give narvopikromycin. With 10-deoxymethymycin it hydroxylates at either C-10 to give methymycin or C-12 to give neomethymycin or both positions to give novamethymycin.

[Orthologs]
* pikromycin synthase (pikC, CYP107L, K16006)

[History]
* EC 1.14.15.33 created 2014 as EC 1.14.13.185, transferred 2018 to EC 1.14.15.33

[References]
* Xue Y et al. Hydroxylation of macrolactones YC-17 and narbomycin is mediated by the pikC-encoded cytochrome P450 in Streptomyces venezuelae. Chem Biol 5:661-7 (1998) PMID:9831532
* Sherman DH et al. The structural basis for substrate anchoring, active site selectivity, and product formation by P450 PikC from Streptomyces venezuelae. J Biol Chem 281:26289-97 (2006) PMID:16825192
* Li S et al. Analysis of transient and catalytic desosamine-binding pockets in cytochrome P-450 PikC from Streptomyces venezuelae. J Biol Chem 284:5723-30 (2009) PMID:19124459
